Target: GABRA5+GABRB1+GABRG2
Organism: Homo sapiens
Identifier: complex of P18505_P18507_P31644

Regulation collected from pathway and interaction resources:
- CAV3+DAG1+DMD+DTNA+DTNB+LAMA2+NOS1+SGCA+SGCB+SGCD+SGCG+SNTA1+SNTB1+SNTB2+SNTG1+SNTG2 complex activates GABRA5+GABRB1+GABRG2 [SIGNOR; PMID 22626542]

Intercellular roles and location: cell surface, ion channel, plasma membrane, receptor, transmembrane, transporter